A compound

[Properties]
* Formula: C16H13N
* Exact mass: 219.1048
* Mol weight: 219.28

This compound is N-Phenyl-1-naphthylamine.
KEGG compound C14405

[Cross-references]
* CAS: 90-30-2
* PubChem: 17395405
* ChEBI: 34876
* PDB-CCD: FNA[PDBj]
* NIKKAJI: J3.913F
